(Nphe(1),Arg(14),Lys(15))N-OFQ NH(2)
organism not stated, Comparative Toxicogenomics Database, MeSH C479838

Interactions in context:
- (Nphe(1),Arg(14),Lys(15))N-OFQ NH(2) binds to and results in decreased activity of OPRL1 protein (PMID 16237164)
